# IL-7 receptor-IL-7 complex
Organism: Mammalia
Source: CORUM 5.0

Subunits:
- IL2RG
- IL7
- IL7R